A KEGG ortholog group

## Functional classification
  KEGG Orthology (KO) > Brite Hierarchies > Protein families: genetic information processing > Transcription machinery
  KEGG Orthology (KO) > Brite Hierarchies > Protein families: genetic information processing > Chromosome and associated proteins
  Transcription machinery > Eukaryotic type > RNA polymerase II system > Coactivators > RSC complex
  Chromosome and associated proteins > Eukaryotic type > Chromatin remodeling factors > RSC complex

Name of this ortholog: chromatin structure-remodeling complex subunit SFH1
KEGG ortholog K11770
Symbol: SFH1

## Genes in model organisms
  Saccharomyces cerevisiae (budding yeast): SFH1
  Schizosaccharomyces pombe (fission yeast): sfh1

## References
  Hsu JM et al. The yeast RSC chromatin-remodeling complex is required for kinetochore function in chromosome segregation. Mol Cell Biol 23:3202-15 (2003) PMID:12697820
